5-(2-ethoxy-5(morpholinylacetyl)phenyl)-1,6-dihydro-1-methyl-3-propyl-7H-pyrazolo(4,3-d)pyrimidin-7-one methanesulphanate monohydrate
Sus scrofa, Comparative Toxicogenomics Database, MeSH C507274

Effects on cell and tissue processes:
- 5-(2-ethoxy-5(morpholinylacetyl)phenyl)-1,6-dihydro-1-methyl-3-propyl-7H-pyrazolo(4,3-d)pyrimidin-7-one methanesulphanate monohydrate inhibits the reaction [15-Hydroxy-11 alpha,9 alpha-(epoxymethano)prosta-5,13-dienoic Acid results in increased vasoconstriction], in Coronary Vessels (PMID 20050852)
- 5-(2-ethoxy-5(morpholinylacetyl)phenyl)-1,6-dihydro-1-methyl-3-propyl-7H-pyrazolo(4,3-d)pyrimidin-7-one methanesulphanate monohydrate promotes the reaction [Nitroprusside inhibits the reaction [15-Hydroxy-11 alpha,9 alpha-(epoxymethano)prosta-5,13-dienoic Acid results in increased vasoconstriction]], in Coronary Vessels (PMID 20050852)
- Quercetin promotes the reaction [5-(2-ethoxy-5(morpholinylacetyl)phenyl)-1,6-dihydro-1-methyl-3-propyl-7H-pyrazolo(4,3-d)pyrimidin-7-one methanesulphanate monohydrate promotes the reaction [Nitroprusside inhibits the reaction [15-Hydroxy-11 alpha,9 alpha-(epoxymethano)prosta-5,13-dienoic Acid results in increased vasoconstriction]]], in Coronary Vessels (PMID 20050852)
